Reaction: H2O + L-Glutamate + O2 <-> NH3 + H2O2 + 2-Oxoglutarate (SABIO-RK)

Bungarus fasciatus: L-amino-acid oxidase (EC 1.4.3.2).
  - H2O + L-Glutamate + O2 => H2O2 + 2-Oxoglutarate + NH3; rate law Michaelis-Menten; pH 8.5, 25 °C; concentration(unknown compound) 0.004 to 0.02 mg/ml, kcat 790.5 s^-1, kcat/Km(L-Glutamate) 5.49e+05 M^-1 s^-1, Km(L-Glutamate) 0.00144 M
Ophiophagus hannah: L-amino-acid oxidase (EC 1.4.3.2).
  - L-Glutamate + O2 + H2O => NH3 + 2-Oxoglutarate + H2O2; rate law Michaelis-Menten; pH 8.5, 25 °C; concentration(unknown compound) 0.005 mg/ml, Km(L-Glutamate) 0.0078 M, kcat/Km(L-Glutamate) 117 M^-1 s^-1, kcat 0.9 s^-1